Microbiota-Associated Metabolites and Related Immunoregulation in Colorectal Cancer
Microbiota-Associated Metabolites and Related Immunoregulation in Colorectal Cancer. Yan Chen, et al. Cancers (Basel). 2021 Aug;13(16):4054. PMC8394439, F1

SCFAs and their Immunomodulatory Functions. SCFAs, mainly consisting of acetate, propionate, and butyrate, act as histone deacetylase (HDAC) inhibitors and ligands of G-protein-coupled receptors (GPCRs), leading to the expansion and differentiation of FOXP3+ regulatory T (Treg) cells, accompanied by upregulation of immunosuppressive IL-10 and transforming growth factor-beta (TGF-β), downregulation of proinflammatory cytokines in macrophages and neutrophils, and inhibition of differentiation towards T helper type 17 (Th17) cells, thereby suppressing inflammation and carcinogenesis. Significantly, SCFAs, especially butyrate, could influence the antitumor responses of CD8+ T cells by regulating signaling pathways in dendritic cells (DC), involving IL-12, IL-27, and IFN-β, which also have an impact on the combination therapy of tumor. Additionally, SCFAs directly inhibited tumors by inhibiting HDAC. Regarding their other protective properties, SCFAs could increase the secretion of mucin, enhance epithelial integrity by activating inflammasome, and activate the peroxisome proliferator-activated receptor-γ (PPAR-γ) pathway, which maintains anaerobic conditions. See the text for details. EC, epithelial cell; GC, goblet cell; NF-κB, nuclear factor κB; IFN-β, interferon β.

Possible Homo sapiens genes, matched automatically to the figure's text: FOXP3, IL10, IL22, TNF, CD4, GC, LAG3, NFATC3
Possible Mus musculus genes, matched automatically to the figure's text: Foxp3, Il10, Il22, Tnf, Cd4, Gc, Nfatc3
